Organism: Escherichia coli K-12
EC: 2.3.1.12

## Function
Involved in transferase activity, transferring acyl groups. The pyruvate dehydrogenase complex catalyzes the overall conversion of pyruvate to acetyl-CoA and CO(2). It contains multiple copies of three enzymatic components:pyruvate dehydrogenase (E1), dihydrolipoamide acetyltransferase (E2) and lipoamide dehydrogenase (E3).

## Reactions catalysed
Acetyl-CoA + Dihydrolipoamide <=> Coenzyme A + S-Acetyldihydrolipoamide
Succinyl-CoA + Dihydrolipoamide => Coenzyme A + (S)-Succinyldihydrolipoamide
a [pyruvate dehydrogenase E2 protein] N6-S-acetyldihydrolipoyl-L-lysine + Coenzyme A => a [pyruvate dehydrogenase E2 protein] N6-dihydrolipoyl-L-lysine + Acetyl-CoA

Enzyme or complex:  AceF (Dihydrolipoyllysine-residue acetyltransferase component of pyruvate dehydrogenase complex, aceF, UniProt P06959)